LINC01010 (Homo sapiens): relations recorded in Comparative Toxicogenomics Database

LINC01010 is affected by propofol [PMID 35238236]; sodium arsenite [PMID 29301061].